MNXR145392: L-amino acid ligase (ser-his)

Reaction: L-histidine (MNXM1107769) + ATP (MNXM3) + L-serine (MNXM737787) = ADP (MNXM40333) + Ser-His (MNXM732567) + phosphate (MNXM9)
Not balanced or not checked.
Compounds:
- L-histidine (MNXM1107769; chebi:57595), C6H9N3O2, charge 0, SMILES [NH3+][C@@H](CC1=CNC=N1)C(=O)[O-]
- ATP (MNXM3; chebi:30616), C10H12N5O13P3, charge -4, SMILES NC1=NC=NC2=C1N=CN2[C@@H]1O[C@H](COP(=O)([O-])OP(=O)([O-])OP(=O)([O-])[O-])[C@@H](O)[C@H]1O
- L-serine (MNXM737787; chebi:33384), C3H7NO3, charge 0, SMILES [NH3+][C@@H](CO)C(=O)[O-]
- ADP (MNXM40333; chebi:456216), C10H12N5O10P2, charge -3, SMILES NC1=NC=NC2=C1N=CN2[C@@H]1O[C@H](COP(=O)([O-])OP(=O)([O-])[O-])[C@@H](O)[C@H]1O
- Ser-His (MNXM732567; seedM:cpd15625)
- phosphate (MNXM9; chebi:43474), HO4P, charge -2, SMILES [H]OP(=O)([O-])[O-]

The same reaction in each source database:
- ModelSEED rxn09932 (L-amino acid ligase (ser-his); LAAL41): ATP + L-Serine + L-Histidine = ADP + Phosphate + H+ + Ser-His
